Regulon: TyrR1 regulon
Species: Pseudoalteromonas haloplanktis TAC125
Database: RegPrecise 3
Biological process: Aromatic amino acid metabolism
Effector: Tyrosine; Phenylalanine
Regulator family: TyrR
Regulator locus tag: PSHAa2157
Regulog: TyrR1 - Alteromonadales
Regulator type: Transcription factor
Regulation mode: activator (repressor)
Size: 5 genes in 4 operons
Method: comparative genomics reconstruction; positions are relative to the first gene's start codon

Regulated operons:
- tyrR1. Site: ATGTCCAAATTTGTTTACAT at -88 (score 4.7). Genes: tyrR1 (PSHAa2157): Transcriptional regulator of aromatic amino acid biosynthesis and degradation, TyrR family.
- tyrA. Sites: TCGTATTGATTAGTTTACTT at -61 (score 4.1); ATGTAAACTTAAGTTGGCGT at -39 (score 4.5). Genes: tyrA (PSHAa0949): Chorismate mutase I (EC 5.4.99.5) / Cyclohexadienyl dehydrogenase (EC 1.3.1.12)(EC 1.3.1.43).
- phhA-phhB. Site: GTGTAATTTTAAGTGTACAA at -162 (score 5.4). Genes: phhA (PSHAa2043): Phenylalanine-4-hydroxylase (EC 1.14.16.1); phhB (PSHAa2042): Pterin-4-alpha-carbinolamine dehydratase (EC 4.2.1.96).
- tyrP. Site: TTGTAAATAGATAATTACAC at -173 (score 5.2). Genes: tyrP (PSHAa2117): Tyrosine-specific transport protein.
